Pathway figure: Analyzing the Opportunities to Target DNA Double-Strand Breaks Repair and Replicative Stress Responses to Improve Therapeutic Index of Colorectal Cancer
Paper: Analyzing the Opportunities to Target DNA Double-Strand Breaks Repair and Replicative Stress Responses to Improve Therapeutic Index of Colorectal Cancer. Paula Pellenz Tomasini, et al. Cancers (Basel). 2021 Jul;13(13):3130. PMC8268241, F2
Automatic matches of the figure's words to Homo sapiens gene names (unchecked): RAD51

Caption: Major double-strand break (DSB) repair pathways in human cells. DSBs in G1 of the cell cycle are primarily repaired by non-homologous end joining (NHEJ) (Top). This pathway is initiated by the Ku heterodimer, which recognizes broken DNA. NHEJ leads to repair with minimal alteration to the original sequence. DSBs in S/G2 phases are subjected to resection leading to stretches of single-stranded DNA. Resected DSBs are substrates for homologous recombination (HR) with a critical role of Rad51 leading to an accurate repair synthesis. When HR is defective (for example when BRCA genes are mutated), an alternative pathway named Pol theta-mediated end-joining (TMEJ) can act as a back-up repair pathway. Polθ promotes the synapsis of the opposing ends, identifies internal microhomologies, which can be annealed, and performs a repair DNA synthesis with poor processivity and frequent aborted synthesis, resulting in a high rate of mutations. Single-strand annealing (SSA) is a HR sub-pathway in mammalian cells with the essential role of RAD52 DNA-binding protein. SSA is an error-prone repair leading to large deletions between the homologous repeats.
